MNXR148024: Cyclomaltodextrin dextrin-hydrolase (decyclizing)

Reaction: Maltodextrin (MNXM727746) = Cyclomaltodextrin (MNXM736940) + H2O (WATER)
Not balanced or not checked.
Compounds:
- Maltodextrin (MNXM727746; seedM:cpd11976)
- Cyclomaltodextrin (MNXM736940; seedM:cpd11792)
- H2O (WATER; mnx:WATER), H2O, charge 0, SMILES [H]O[H]
EC numbers: 3.2.1.54 (cyclomaltodextrinase)

The same reaction in each source database:
- ModelSEED rxn06316 (Cyclomaltodextrin dextrin-hydrolase (decyclizing); R03122): H2O + Cyclomaltodextrin = Maltodextrin
